Organism: Homo sapiens
Source: UniProt location, location

Members (19):
1. ANTXR1, CFL1, CSPG4, DOCK8, EPHA2, FAP, FERMT2, ITGB3, KCNA2, NCKAP1, PDPN, PDXP, PIEZO1, PLEK2, PLXND1, RAB40B, RAP2A, SLC39A6, VASP

Category: Lamellipodium membrane